Main molecular consequences of phosphoinositide 3-kinase/Akt/mammalian target of rapamycin (PI3K/Akt/mTOR) pathway activation
PI3K/Akt/mTOR Signaling Pathway in Blood Malignancies—New Therapeutic Possibilities. Wojciech Wiese, et al. Cancers (Basel). 2023 Nov;15(21). PMC10648005, F1

Schematic representation of the main molecular consequences of phosphoinositide 3-kinase/Akt/mammalian target of rapamycin (PI3K/Akt/mTOR) pathway activation. Stimulation of growth factor receptor activates PI3K, which in turn causes phosphorylation of phosphatidylinositol 4,5-bisphosphate (PIP2) to phosphatidylinositol 3,4,5-triphosphate (PIP3). This process can be reversed by phosphatase and tensin homolog (PTEN). Increased activity of PIP3 results in recruitment of phosphoinositide-dependent kinase 1 (PDK1), which subsequently phosphorylates and activates Akt. Activation of Akt degrades p53, increases protein synthesis, and inhibits the activity of several proapoptotic proteins. Akt, through activation of mTOR, enables the formation of the two complexes—mTORC1 and mTORC2. mTORC1 phosphorylates and activates eukaryotic translation initiation factor 4E-binding protein 1 (4E-BP1) and p70S6 kinase (p70S6K), which are responsible for cell growth and protein synthesis. mTORC2, on the other hand, regulates cytoskeletal architecture through protein kinase C (PKC) phosphorylation

Text mining of the figure suggests these Homo sapiens genes: PTEN, FOXO1, PDK1, MTOR
